Kinetic measurements of one enzymatic reaction
Arabidopsis thaliana: Acid--amino-acid ligases (peptide synthases) (EC 6.3.2), GH3.15 (Q8GZ29). Source: Arabidopsis thaliana GH3.15 acyl acid amido synthetase has a highly specific substrate preference for the auxin precursor indole-3-butyric acid (PMID 29462792).
  - forward direction; cofactor Mg2+; rate law Michaelis-Menten; recombinant; concentration(Indolebutyric acid) 0.01 M, kcat 0.2667 ± 0.005 s^-1, concentration(Mg2+) 0.003 M, concentration(unknown compound) 0.05 mg/ml, concentration(ATP) 0.001 M, kcat/Km(Cysteine) 128 M^-1 s^-1, Km(Cysteine) 0.00208 ± 0.00019 M, concentration(Cysteine) 0 to 0.01 M

Reaction: ATP + Cysteine + Indolebutyric acid <-> Diphosphate + AMP + (Indol-3-yl)butanoyl-cysteine (SABIO-RK)